RHEA:78223: D-allo-isoleucine + O2 + H2O = (S)-3-methyl-2-oxopentanoate + H2O2 + NH4(+)

Left side:
- D-allo-isoleucine [D-alloisoleucine zwitterion]: CHEBI:85306; formula C6H13NO2, charge 0; SMILES CC[C@H](C)[C@@H]([NH3+])C(=O)[O-]
- O2 [dioxygen]: CHEBI:15379; formula O2, charge 0; SMILES O=O
- H2O [water]: CHEBI:15377; formula H2O, charge 0; SMILES O
Right side:
- (S)-3-methyl-2-oxopentanoate [(S)-3-methyl-2-oxovalerate]: CHEBI:35146; formula C6H9O3, charge -1; SMILES CC[C@H](C)C(=O)C(=O)[O-]
- H2O2 [hydrogen peroxide]: CHEBI:16240; formula H2O2, charge 0; SMILES OO
- NH4(+) [ammonium]: CHEBI:28938; formula H4N, charge 1; SMILES [NH4+]
Reaction SMILES (left to right): CC[C@H](C)[C@@H]([NH3+])C(=O)[O-].O=O.[H]O[H]>>CC[C@H](C)C(=O)C(=O)[O-].[H]OO[H].[H][N+]([H])([H])[H]
Status: approved, chemically balanced.
Gene Ontology function: GO:0003884 D-amino-acid oxidase activity
Specific form of: a D-alpha-amino acid + O2 + H2O = a 2-oxocarboxylate + H2O2 + NH4(+) (RHEA:21816)

Enzymes curated in Swiss-Prot (1 proteins, 1 organisms):
- Rasamsonia emersonii (Thermophilic fungus) (Talaromyces emersonii): DAO1, D-amino-acid oxidase (A0A499UB99; physiological direction left-to-right; experimental; PMID:31420577)

Literature: PMID:31420577
